Reaction catalysed:
- oxamate + H2O = oxalate + NH4(+)
Rhea reactions: oxamate + H2O = oxalate + NH4(+) (RHEA:51512)

Swiss-Prot proteins (1 in 1 organisms):
- Klebsiella pneumoniae subsp. pneumoniae (strain ATCC 700721 / MGH 78578): hpxW (A6T9C8)

This is EC 3.5.1.126, oxamate amidohydrolase.
Class: Hydrolases (EC 3.-.-.-) > Acting on carbon-nitrogen bonds, other than peptide bonds (EC 3.5.-.-) > In linear amides (EC 3.5.1.-)
Comments:
- The enzyme has been characterized from the bacterium Klebsiella pneumoniae.
